Curated chemical-gene interactions, Comparative Toxicogenomics Database
Organism: Oryziinae

The compound binds to protein:
- ESR1, ESR2 (PMID 19913605)

Compound: 4-nonylphenol (MeSH C041594)
